UDP-alpha-D-xylose biosynthesis in Rattus norvegicus (Rat)

Class: Nucleotide-sugar biosynthesis

Sub-pathway: UDP-alpha-D-xylose from UDP-alpha-D-glucuronate
Step 1 of 1: UDP-glucuronic acid decarboxylase 1, gene Uxs1, UniProt Q5PQX0, EC 4.1.1.35
  UDP-alpha-D-glucuronate + H(+) => UDP-alpha-D-xylose + CO2 [RHEA:23916] PMID:11877387
  Cofactors: NAD(+)
  Regulation: Under low NAD(+) conditions, UXS1 forms an inactive UDP-4-ketoxylose intermediate bound to NADH, impairing the synthesis of core tetrasaccharide. The inactive NADH-bound UXS1 can be rescued by UDP-4-keto-6-deoxyglucose, produced by TGDS, which mimics the UDP-4-ketoxylose intermediate and acts as an enzyme-rescue metabolite. UDP-4-keto-6-deoxyglucose is used by the inactive NADH-bound UXS1 to produce UDP-6-deoxyglucose and NAD(+) within the catalytic pocket of UXS1, regenerating the essential cofactor NAD(+).
  Location: Golgi apparatus, Golgi stack membrane; Single-pass type II membrane protein. Endoplasmic reticulum membrane; Single-pass type II membrane protein
  Function: Catalyzes the NAD-dependent decarboxylation of UDP-glucuronic acid to UDP-xylose (PubMed:11877387). Necessary for the biosynthesis of the core tetrasaccharide in glycosaminoglycan biosynthesis (PubMed:11877387). Catalyzes the synthesis of UDP-xylose in two steps: the hydroxyl group of UDP-glucuronic acid is first oxidized using an enzyme-bound NAD(+) as electron acceptor, favoring the decarboxylation yielding a UDP-4-ketoxylose reaction intermediate and a reduced cofactor NADH bound to the catalytic pocket (By similarity). In the second step, the 4-keto group is reduced resulting in UDP-xylose and the restoration of the enzyme to its NAD(+)-bound form (By similarity).
  Evidence for the pathway: curator inference (PMID:11877387)
